Pathway: pentose and glucuronate interconversion
Organism: Lactococcus lactis subsp. cremoris (strain SK11)

Class: Carbohydrate metabolism

Member: Uronate isomerase, gene uxaC (LACR_1742), UniProt Q02XT4, EC 5.3.1.12
  D-glucuronate = D-fructuronate [RHEA:13049]
  aldehydo-D-galacturonate = keto-D-tagaturonate [RHEA:27702]
  Evidence for the pathway: by sequence model
